WDR25 (WD repeat domain 25)
Signalling relations curated in SPIKE. Organism: Homo sapiens.

Interacts with: PSME3 (Y2H) [PMID 16189514]